A KEGG ortholog group

[Functional classification]
  KEGG Orthology (KO) > Brite Hierarchies > Protein families: genetic information processing > Chromosome and associated proteins
  Chromosome and associated proteins > Eukaryotic type > Nucleosome assembly factors > Histone chaperones > NAPs (Nucleosome assembly proteins)

This ortholog is TSPY-like 6.
KEGG ortholog K11289
Symbol: TSPYL6

[Genes in model organisms]
  Homo sapiens (human): TSPYL6

[References]
  Kim TY et al. Epigenomic profiling reveals novel and frequent targets of aberrant DNA methylation-mediated silencing in malignant glioma. Cancer Res 66:7490-501 (2006) PMID:16885346
  Liang Y et al. Association of ACYP2 and TSPYL6 Genetic Polymorphisms with Risk of Ischemic Stroke in Han Chinese Population. Mol Neurobiol 54:5988-5995 (2017) PMID:27686078
